Organism: Homo sapiens
Source: UbiBrowser, known E3 ligase substrates

Substrates (2):
- NMNAT2 (nicotinamide nucleotide adenylyltransferase 2): PMID 29997255
- TSC2 (TSC complex subunit 2): PMID 14559897

E3 family: RING
E3 ubiquitin ligase: MYCBP2 (MYC binding protein 2)
